Organism: Homo sapiens

Receptors in cell-cell communication lists:
1. EFNB1 (Ephrin-B1): listed by Baccin 2019 (via LIANA), OmniPath ligrecextra; most lists have ligand and receptor the other way round; PMID 22279592, 33961781
2. EGF (Pro-epidermal growth factor): listed by Baccin 2019 (via LIANA), OmniPath ligrecextra; most lists have ligand and receptor the other way round; PMID 12093292
3. HLA-A (HLA class I histocompatibility antigen, A alpha chain): listed by Baccin 2019 (via LIANA), OmniPath ligrecextra; most lists have ligand and receptor the other way round; PMID 10593938
4. SEMA4D (Semaphorin-4D): listed by Baccin 2019 (via LIANA), OmniPath ligrecextra; most lists have ligand and receptor the other way round
5. EPOR (Erythropoietin receptor): listed by Cellinker (via LIANA)
6. ERBB3 (Receptor tyrosine-protein kinase erbB-3): listed by Cellinker (via LIANA)
7. HLA-B (HLA class I histocompatibility antigen, B alpha chain): listed by OmniPath ligrecextra
8. HLA-C (HLA class I histocompatibility antigen, C alpha chain): listed by OmniPath ligrecextra
9. HLA-G (HLA class I histocompatibility antigen, alpha chain G): listed by OmniPath ligrecextra
10. L1CAM (Neural cell adhesion molecule L1): listed by Baccin 2019 (via LIANA); most lists have ligand and receptor the other way round
11. NRG1 (Pro-neuregulin-1, membrane-bound isoform): listed by HPMR (via LIANA); most lists have ligand and receptor the other way round

Ligand: ERBB2
Protein name: Receptor tyrosine-protein kinase erbB-2